Reaction: 2 NADH (MNXM10) + Diacylglyceryl-N,N,N-trimethylhomoserine (16:0/18:1(9Z)) (MNXM146545) + O2 (MNXM735438) = Diacylglyceryl-N,N,N-trimethylhomoserine (16:0/18:2(9Z,12Z)) (MNXM146546) + 2 NAD(+) (MNXM8) + 2 H2O (WATER)
Not balanced or not checked.
Compounds:
- NADH (MNXM10; chebi:57945), C21H27N7O14P2, charge -2, SMILES NC(=O)C1=CN([C@@H]2O[C@H](COP(=O)([O-])OP(=O)([O-])OC[C@H]3O[C@@H](N4C=NC5=C4N=CN=C5N)[C@H](O)[C@@H]3O)[C@@H](O)[C@H]2O)C=CC1
- Diacylglyceryl-N,N,N-trimethylhomoserine (16:0/18:1(9Z)) (MNXM146545; biggM:dgts1601819Z)
- O2 (MNXM735438; chebi:15379), O2, charge 0, SMILES O=O
- Diacylglyceryl-N,N,N-trimethylhomoserine (16:0/18:2(9Z,12Z)) (MNXM146546; biggM:dgts1601829Z12Z)
- NAD(+) (MNXM8; chebi:57540), C21H26N7O14P2, charge -1, SMILES NC(=O)C1=CC=C[N+]([C@@H]2O[C@H](COP(=O)([O-])OP(=O)([O-])OC[C@H]3O[C@@H](N4C=NC5=C4N=CN=C5N)[C@H](O)[C@@H]3O)[C@@H](O)[C@H]2O)=C1
- H2O (WATER; mnx:WATER), H2O, charge 0, SMILES [H]O[H]

The same reaction in each source database:
- BiGG: 2 H2O H2O + 2 Nicotinamide adenine dinucleotide + Diacylglyceryl-N,N,N-trimethylhomoserine (16:0/18:2(9Z,12Z)) = 2 Nicotinamide adenine dinucleotide - reduced + O2 O2 + Diacylglyceryl-N,N,N-trimethylhomoserine (16:0/18:1(9Z))
- ModelSEED: 2 NADH + O2 + 2 H+ + diacylglyceryl-N,N,N-trimethylhomoserine (16:0/18:1(9Z)) = 2 H2O + 2 NAD + diacylglyceryl-N,N,N-trimethylhomoserine (16:0/18:2(9Z,12Z))

Names: Oleate desaturase (16:0/18:2(9Z,12Z)); oleate desaturase (16:0/18:2(9Z,12Z)); R_DGTSDS1601829Z12Z

Source identifiers: BiGG DGTSDS1601829Z12Z, ModelSEED rxn34936
MetaNetX MNXR97333
